Pathway figure: Comparison of key metabolic pathways and functions related to the aerobic photoheterotrophic lifestyle in Gemmatimonas groenlandica and Gemmatimonas phototrophica based on genome annotations
Paper: Gemmatimonas groenlandica sp. nov. Is an Aerobic Anoxygenic Phototroph in the Phylum Gemmatimonadetes. Yonghui Zeng, et al. Front Microbiol. 2020;11:606612. PMC7844134, FIGURE 6

Caption: Comparison of key metabolic pathways and functions related to the aerobic photoheterotrophic lifestyle in Gemmatimonas groenlandica and Gemmatimonas phototrophica based on genome annotations. The comparison is based on the “KEGG metabolic pathway reconstruction” function of the RAST (Rapid Annotations using Subsystems Technology) web server (https://rast.nmpdr.org/; ). A complete set of shared and unique genes between these two genomes is shown in . OM, outer membrane; IM, cytoplasmic membrane; PRPP, phosphoribosyl diphosphate; Q, quinone pool; cyt, terminal cytochrome oxidase; PEP, phosphoenolpyruvate; PRPP, phosphoribosylpyrophosphate; PP pathway, pentose phosphate pathway. Red arrow indicates the pathway that only occurs in Gemmatimonas groenlandica and green arrows are those only present in Gemmatimonas phototrophica. Pathways and functions drawn in black and white are predicted in both genomes. Note that the respiratory complex IV has two types of cytochrome c as terminal electron acceptor. The aa3-type has a low affinity for O2 and the cbb3-type is a high-affinity version.
